Pathway figure: Network generation of CDK1, YWHAZ and PRKDC based on significantly differential genes found between cells with PAX2 over-expression and those that lack that over-expression
Paper: Paired box 2 promotes progression of endometrial cancer via regulating cell cycle pathway. Jieyu Wang, et al. J Cancer. 2018;9(20):3743-3754. PMC6216001, Fig 6
Candidate Homo sapiens genes, from OCR of the figure and alias matching: JAK2, ADK, CASK, MAP4K5, MYO5C, SYK, GAPVD1, MYO9A, ATAD1, SLIT2, HELLS, CLK1, XRN1, BMP2K, MELK, SMC2, PSMD4, RPS6KA3, AURKA, PRKDC, RB1, SPTLC1, CSNK1G1, IGF1R, EIF3E, PYGL, TUBA4A, CDK1, ATM, RPS6KA6, TMOD3, RCN1, RAB18, GJA1, PPP1R2, S100A11, YWHAZ, KIF24, VPS37C, IKBIP, CAV1, PKP2, ATXN10

Caption: Network generation of CDK1, YWHAZ and PRKDC based on significantly differential genes found between cells with PAX2 over-expression and those that lack that over-expression. Red nodes represented up-regulated genes, and blue ones were down-regulated genes.
